# Trazodone H1-Antihistamine Immune Response Action Pathway (SMP0175143, PW176830)

Organism: Homo sapiens
Category: Metabolite Pathway / Drug Action

## Proteins
Nuclear factor NF-kappa-B p105 subunit (NFKB1, P19838); Inositol 1,4,5-trisphosphate receptor type 1 (ITPR1, Q14643); Protein kinase C alpha type (PRKCA, P17252); Voltage-dependent P/Q-type calcium channel subunit alpha-1A (CACNA1A, O00555); Voltage-dependent L-type calcium channel subunit beta-1 (CACNB1, Q02641); Voltage-dependent calcium channel subunit alpha-2/delta-2 (CACNA2D2, Q9NY47); Histamine H1 receptor (HRH1, P35367); Phospholipase

## Genes in the diagram
PRKCB, GNAQ, PLCB1

## Compounds and other labels in the diagram
Antigen; Calcium; diacylglycerol; Histamine; Inhibition; Inositol 1,4,5-trisphosphate; Phosphatidylinositol 4,5-bisphosphate; Protein; Trazodone

## Description
Trazodone is a drug that sometimes acts as a H1-antihistamine. H1-antihistamines interfere with the agonist action of histamine at the H1 receptor and are administered to attenuate inflammatory process in order to treat conditions such as allergic rhinitis, allergic conjunctivitis, and urticaria. H1-antihistamines act on H1 receptors in T-cells to inhibit the immune response, in blood vessels to constrict dilated blood vessels, and in smooth muscles of lungs and intestines to relax those muscles. H1-antihistamines interfere with the agonist action of histamine at the H1 receptor and are administered to attenuate inflammatory process in order to treat conditions such as allergic rhinitis, allergic conjunctivitis, and urticaria. Reducing the activity of the NF-κB immune response transcription factor through the phospholipase C and the phosphatidylinositol (PIP2) signalling pathways also decreases antigen presentation and the expression of pro-inflammatory cytokines, cell adhesion molecules, and chemotactic factors. Furthermore, lowering calcium ion concentration leads to increased mast cell stability which reduces further histamine release. First-generation antihistamines readily cross the blood-brain barrier and cause sedation and other adverse central nervous system (CNS) effects (e.g. nervousness and insomnia). Second-generation antihistamines are more selective for H1-receptors of the peripheral nervous system (PNS) and do not cross the blood-brain barrier. Consequently, these newer drugs elicit fewer adverse drug reactions.

## References
PMID 22035879, PMID 7913608, PMID 2174351, PMID 31869110, PMID 11118617, PMID 10760467, PMID 9628581, PMID 7945203, PMID 7852357, PMID 7500840, PMID 11176968, PMID 10049321, PMID 8898206, PMID 1385409, PMID 1309651, PMID 7916667, PMID 9880589, PMID 10766861, PMID 10762351